Target: Interleukin-20 receptor
Class: catalytic receptor
Family: IL-10 receptor family
Subunits: Interleukin 20 receptor, α subunit|Interleukin 20 receptor, β subunit

Ligands:
1. Endogenous: IL-19 [IL19] (agonist; human)
2. Endogenous: IL-20 [IL20] (agonist; human)
3. Endogenous: IL-24 [IL24] (agonist; human)